Compound: N'-Nitrosoanabasine
KEGG compound C19477
Also called: 3-(1-Nitroso-2-piperidinyl)-pyridine

Properties
* Formula: C10H13N3O
* Exact mass: 191.1059
* Mol weight: 191.2297

Cross-references
* CAS: 37620-20-5
* PubChem: 124490149
* ChEBI: 82507
